RHEA:16933: 1-aminocyclopropane-1-carboxylate deaminase

Enzyme classification: EC 3.5.99.7, 1-aminocyclopropane-1-carboxylate deaminase
Equation: 1-aminocyclopropane-1-carboxylate + H2O = 2-oxobutanoate + NH4(+)
Left side:
- 1-aminocyclopropane-1-carboxylate [1-aminocyclopropanecarboxylic acid zwitterion]: CHEBI:58360; formula C4H7NO2, charge 0; SMILES [NH3+]C1(C(=O)[O-])CC1
- H2O [water]: CHEBI:15377; formula H2O, charge 0; SMILES O
Right side:
- 2-oxobutanoate: CHEBI:16763; formula C4H5O3, charge -1; SMILES CCC(=O)C(=O)[O-]
- NH4(+) [ammonium]: CHEBI:28938; formula H4N, charge 1; SMILES [NH4+]
Reaction SMILES (left to right): [NH3+]C1(C(=O)[O-])CC1.[H]O[H]>>CCC(=O)C(=O)[O-].[H][N+]([H])([H])[H]
Status: approved, chemically balanced.
Gene Ontology function: GO:0008660 1-aminocyclopropane-1-carboxylate deaminase activity
Cross-references: MetaCyc 4.1.99.4-RXN; KEGG R00997
Comment: Multi-step reaction: RHEA:39971 + RHEA:39967 + RHEA:39975

Enzymes curated in Swiss-Prot (55 proteins, 55 organisms):
- Arabidopsis thaliana (Mouse-ear cress): DCD, Bifunctional D-cysteine desulfhydrase/1-aminocyclopropane-1-carboxylate deaminase, mitochondrial (F4HYF3; experimental; PMID:15720402)
- Pseudomonas putida (Arthrobacter siderocapsulatus): acdS, 1-aminocyclopropane-1-carboxylate deaminase (Q5PWZ8; experimental; PMID:15588698)
- Pseudomonas sp. (strain ACP): acdS, 1-aminocyclopropane-1-carboxylate deaminase (Q00740; experimental; PMID:1885510)
- Acidovorax ebreus (strain TPSY) (Diaphorobacter sp. (strain TPSY)): acdS, 1-aminocyclopropane-1-carboxylate deaminase (B9MGI8; by sequence model)
- Agrobacterium tumefaciens: acdS, 1-aminocyclopropane-1-carboxylate deaminase (Q9AHF0; by sequence model)
- Bradyrhizobium diazoefficiens (strain JCM 10833 / BCRC 13528 / IAM 13628 / NBRC 14792 / USDA 110): acdS, 1-aminocyclopropane-1-carboxylate deaminase (Q89XR6; by sequence model)
- Bradyrhizobium sp. (strain BTAi1 / ATCC BAA-1182): acdS, 1-aminocyclopropane-1-carboxylate deaminase (A5EJ46; by sequence model)
- Bradyrhizobium sp. (strain ORS 278): acdS, 1-aminocyclopropane-1-carboxylate deaminase (A4YUJ5; by sequence model)
- Burkholderia ambifaria (strain ATCC BAA-244 / DSM 16087 / CCUG 44356 / LMG 19182 / AMMD) (Burkholderia cepacia (strain AMMD)): acdS, 1-aminocyclopropane-1-carboxylate deaminase (Q0B569; by sequence model)
- Burkholderia ambifaria (strain MC40-6): acdS, 1-aminocyclopropane-1-carboxylate deaminase (B1YYR8; by sequence model)
- Burkholderia cenocepacia (strain ATCC BAA-245 / DSM 16553 / LMG 16656 / NCTC 13227 / J2315 / CF5610) (Burkholderia cepacia (strain J2315)): acdS, 1-aminocyclopropane-1-carboxylate deaminase (B4EJA6; by sequence model)
- Burkholderia cenocepacia (strain HI2424): acdS, 1-aminocyclopropane-1-carboxylate deaminase (A0AXI7; by sequence model)
- Burkholderia lata (strain ATCC 17760 / DSM 23089 / LMG 22485 / NCIMB 9086 / R18194 / 383): acdS, 1-aminocyclopropane-1-carboxylate deaminase (Q390Z5; by sequence model)
- Burkholderia mallei (strain ATCC 23344): acdS, 1-aminocyclopropane-1-carboxylate deaminase (Q62CE3; by sequence model)
- Burkholderia mallei (strain NCTC 10229): acdS, 1-aminocyclopropane-1-carboxylate deaminase (A2RWH4; by sequence model)
- Burkholderia mallei (strain NCTC 10247): acdS, 1-aminocyclopropane-1-carboxylate deaminase (A3ME84; by sequence model)
- Burkholderia mallei (strain SAVP1): acdS, 1-aminocyclopropane-1-carboxylate deaminase (A1UVN3; by sequence model)
- Burkholderia multivorans (strain ATCC 17616 / 249): acdS, 1-aminocyclopropane-1-carboxylate deaminase (A9AQJ3; by sequence model)
- Burkholderia orbicola (strain AU 1054): acdS, 1-aminocyclopropane-1-carboxylate deaminase (Q1BL32; by sequence model)
- Burkholderia orbicola (strain MC0-3): acdS, 1-aminocyclopropane-1-carboxylate deaminase (B1K774; by sequence model)
- Burkholderia pseudomallei (strain 1106a): acdS, 1-aminocyclopropane-1-carboxylate deaminase (A3P669; by sequence model)
- Burkholderia pseudomallei (strain 1710b): acdS, 1-aminocyclopropane-1-carboxylate deaminase (Q3JLQ0; by sequence model)
- Burkholderia pseudomallei (strain 668): acdS, 1-aminocyclopropane-1-carboxylate deaminase (A3NKK4; by sequence model)
- Burkholderia pseudomallei (strain K96243): acdS, 1-aminocyclopropane-1-carboxylate deaminase (Q63KN7; by sequence model)
- Burkholderia thailandensis (strain ATCC 700388 / DSM 13276 / CCUG 48851 / CIP 106301 / E264): acdS, 1-aminocyclopropane-1-carboxylate deaminase (Q2T6A1; by sequence model)
- Burkholderia vietnamiensis (strain G4 / LMG 22486) (Burkholderia cepacia (strain R1808)): acdS, 1-aminocyclopropane-1-carboxylate deaminase (A4JKV8; by sequence model)
- Cryptococcus deneoformans (strain JEC21 / ATCC MYA-565) (Cryptococcus neoformans var. neoformans serotype D): CNB00190, Probable 1-aminocyclopropane-1-carboxylate deaminase (Q5KMX3)
- Cupriavidus necator (strain ATCC 17699 / DSM 428 / KCTC 22496 / NCIMB 10442 / H16 / Stanier 337) (Ralstonia eutropha): acdS, 1-aminocyclopropane-1-carboxylate deaminase (Q0K1H0; by sequence model)
- Enterobacter cloacae: acdS, 1-aminocyclopropane-1-carboxylate deaminase (Q9ZHW3; by sequence model)
- Gillisella ampelina (strain ATCC BAA-846 / DSM 112012 / S4) (Agrobacterium vitis): acdS, 1-aminocyclopropane-1-carboxylate deaminase (B9K206; by sequence model)
- Mesorhizobium japonicum (strain LMG 29417 / CECT 9101 / MAFF 303099) (Mesorhizobium loti (strain MAFF 303099)): acdS, 1-aminocyclopropane-1-carboxylate deaminase (Q98AM7; by sequence model)
- Methylibium petroleiphilum (strain ATCC BAA-1232 / LMG 22953 / PM1): acdS, 1-aminocyclopropane-1-carboxylate deaminase (A2SLW2; by sequence model)
- Methylobacterium nodulans (strain LMG 21967 / CNCM I-2342 / ORS 2060): acdS, 1-aminocyclopropane-1-carboxylate deaminase (B8IP05; by sequence model)
- Methylobacterium sp. (strain 4-46): acdS, 1-aminocyclopropane-1-carboxylate deaminase (B0UGM0; by sequence model)
- Paraburkholderia phytofirmans (strain DSM 17436 / LMG 22146 / PsJN) (Burkholderia phytofirmans): acdS, 1-aminocyclopropane-1-carboxylate deaminase (B2TBV3; by sequence model)
- Paraburkholderia xenovorans (strain LB400): acdS, 1-aminocyclopropane-1-carboxylate deaminase (Q13ME5; by sequence model)
- Paracidovorax citrulli (strain AAC00-1) (Acidovorax citrulli): acdS, 1-aminocyclopropane-1-carboxylate deaminase (A1TVP2; by sequence model)
- Pseudomonas fluorescens: acdS, 1-aminocyclopropane-1-carboxylate deaminase (Q51813; by sequence model)
- Pseudomonas savastanoi pv. phaseolicola (strain 1448A / Race 6) (Pseudomonas syringae pv. phaseolicola (strain 1448A / Race 6)): acdS, 1-aminocyclopropane-1-carboxylate deaminase (Q48KS9; by sequence model)
- Pseudomonas sp. (strain 6G5): acdS, 1-aminocyclopropane-1-carboxylate deaminase (P30297; by sequence model)
- Pseudomonas syringae pv. syringae (strain B728a): acdS, 1-aminocyclopropane-1-carboxylate deaminase (Q4ZVH4; by sequence model)
- Pseudomonas syringae pv. tomato (strain ATCC BAA-871 / DC3000): acdS, 1-aminocyclopropane-1-carboxylate deaminase (Q87YW7; by sequence model)
- Pyrococcus abyssi (strain GE5 / Orsay): PYRAB00630, Putative 1-aminocyclopropane-1-carboxylate deaminase (Q9V2L2)
- Pyrococcus furiosus (strain ATCC 43587 / DSM 3638 / JCM 8422 / Vc1): PF0010, Putative 1-aminocyclopropane-1-carboxylate deaminase (Q8U4R3)
- Pyrococcus horikoshii (strain ATCC 700860 / DSM 12428 / JCM 9974 / NBRC 100139 / OT-3): PH0054, Putative 1-aminocyclopropane-1-carboxylate deaminase (O57809)
- Ralstonia nicotianae (strain ATCC BAA-1114 / GMI1000) (Ralstonia solanacearum): acdS, 1-aminocyclopropane-1-carboxylate deaminase (Q8XS35; by sequence model)
- Ralstonia pickettii (strain 12J): acdS, 1-aminocyclopropane-1-carboxylate deaminase (B2UGM5; by sequence model)
- Rhizobium leguminosarum bv. viciae: acdS, 1-aminocyclopropane-1-carboxylate deaminase (Q93AG0; by sequence model)
- Rhizobium rhizogenes (strain K84 / ATCC BAA-868) (Agrobacterium radiobacter): acdS, 1-aminocyclopropane-1-carboxylate deaminase (B9JJB7; by sequence model)
- Schizosaccharomyces pombe (strain 972 / ATCC 24843) (Fission yeast): SPAC922.03, Probable 1-aminocyclopropane-1-carboxylate deaminase (Q9URX3)
- Thermotoga maritima (strain ATCC 43589 / DSM 3109 / JCM 10099 / NBRC 100826 / MSB8): TM_0225, Putative 1-aminocyclopropane-1-carboxylate deaminase (Q9WY68)
- Variovorax paradoxus: acdS, 1-aminocyclopropane-1-carboxylate deaminase (Q6J256; by sequence model)
- Variovorax paradoxus (strain S110): acdS, 1-aminocyclopropane-1-carboxylate deaminase (C5CQC9; by sequence model)
- Verticillium dahliae (strain VdLs.17 / ATCC MYA-4575 / FGSC 10137) (Verticillium wilt): VDAG_10392, 1-aminocyclopropane-1-carboxylate deaminase VDAG_10392 (P0DYJ4; physiological direction left-to-right; curator inference; PMID:30520678)
- Williopsis saturnus (Yeast) (Cyberlindnera saturnus): 1-aminocyclopropane-1-carboxylate deaminase (Q7M523)

Literature: PMID:15588698, PMID:15720402, PMID:10938279, PMID:21244019, PMID:1885510
